Organism: Pseudomonas aeruginosa LESB58
EC: 3.1.2.-; 3.5.1.124
Copies in the complex: 2

Function:
Protein deglycase that repairs methylglyoxal- and glyoxal-glycated proteins, and releases repaired proteins and lactate or glycolate, respectively. Deglycates cysteine, arginine and lysine residues in proteins, and thus reactivates these proteins by reversing glycation by glyoxals. Acts on early glycation intermediates (hemithioacetals and aminocarbinols), preventing the formation of Schiff bases and advanced glycation endproducts (AGE). Plays an important role in protecting cells from carbonyl stress.

Reactions catalysed:
Pyruvaldehyde + Water => D-Lactic acid + Hydrogen Ion

Enzyme or complex: glyoxalase III, Hsp31 molecular chaperone (Protein deglycase HchA, hchA, UniProt B7UX51)